Candidate Homo sapiens genes, from OCR of the figure and alias matching: TMED5, HSP90AA1, SEC11A, TMEM43, EXOSC2, FAAH, NRP1, NF1, COQ9
Candidate Mus musculus genes, from OCR of the figure and alias matching: Gsta, Tmed5, Hsp90aa1, Sec11a, Tmem43, Exosc2, Faah, Nrp1, Nf1, Coq9

Caption: Bioinformatics analysis of the differentially expressed proteins in the As + DIP/As group. (A–D) PPI of DEPs involved in the catabolic process, extrinsic apoptotic signaling pathway, and endoplasmic reticulum and mitochondrion parts, respectively. ↑, upregulated; ↓, downregulated.
Paper: Investigating the Neurotoxic Impacts of Arsenic and the Neuroprotective Effects of Dictyophora Polysaccharide Using SWATH-MS-Based Proteomics. Jun Zhang, et al. Molecules. 2022 Mar;27(5):1495. PMC8911851, F6
Pathway figure: Investigating the Neurotoxic Impacts of Arsenic and the Neuroprotective Effects of Dictyophora Polysaccharide Using SWATH-MS-Based Proteomics
